Synaptotagmin-2 (gene SYT2, UniProt Q8N9I0, HMDBP08029, locus 1q32.1); also called Synaptotagmin II, SytII

Organism: Homo sapiens
Location: Cytoplasmic vesicle; Cytoplasmic vesicle; Single-pass membrane protein; Single-pass membrane protein; secretory vesicle; secretory vesicle; chromaffin granule membrane; synaptic vesicle membrane
General function: Involved in transporter activity
Specific function: May have a regulatory role in the membrane interactions during trafficking of synaptic vesicles at the active zone of the synapse. It binds acidic phospholipids with a specificity that requires the presence of both an acidic head group and a diacyl backbone
Domains: C2 (PF00168)

Associated metabolites:
Calcium

Gene Ontology:
Component: cell part; organelle; membrane; vesicle; cytoplasmic vesicle; cytoplasmic membrane-bounded vesicle; coated vesicle; clathrin-coated vesicle; synaptic vesicle
Function: transporter activity
Process: establishment of localization; transport

References:
PMID 14702039, PMID 15489334, PMID 19234194